DUMP biosynthesis in Rickettsia felis (strain ATCC VR-1525 / URRWXCal2) (Rickettsia azadi)

Class: Pyrimidine metabolism

Sub-pathway: dUMP from dCTP (dUTP route)
Step 1 of 2: dCTP deaminase, gene dcd (RF_0054), UniProt Q4UNF3, EC 3.5.4.13
  dCTP + H2O + H(+) = dUTP + NH4(+) [RHEA:22680]
  Evidence for the pathway: by sequence model
Step 2 of 2: Deoxyuridine 5'-triphosphate nucleotidohydrolase, gene dut (RF_0620), UniProt Q4ULV2, EC 3.6.1.23
  dUTP + H2O = dUMP + diphosphate + H(+) [RHEA:10248]
  Cofactors: Mg(2+)
  Evidence for the pathway: by sequence model
